D-maltotriono-1,5-lactone (cpd38382) in ModelSEED biochemistry

formula C18H30O16, charge 0; SMILES O=C1O[C@H](CO)[C@@H](O[C@H]2O[C@H](CO)[C@@H](O[C@H]3O[C@H](CO)[C@@H](O)[C@H](O)[C@H]3O)[C@H](O)[C@H]2O)[C@H](O)[C@H]1O; InChIKey OJYJVXIGXVWXKV-IVJVVCOPSA-N

Synonyms: alpha-D-glucopyranosyl-(1->4)-alpha-D-glucopyranosyl-(1->4)-D-glucono-1,5-lactone

ChEBI 143184

Formed in:
- O2 + Amylotriose => H2O2 + D-maltotriono-1,5-lactone (rxn54706)
Consumed in:
- H2O + D-maltotriono-1,5-lactone => H+ + D-maltotrionate (rxn54715)